Caption: A VOSviewer analysis of key terms related to TCM and the cGAS-STING signaling pathway underscores their significance as prominent and actively explored research areas. Created with VOSviewer
Paper: Progress of cGAS-STING signaling pathway-based modulation of immune response by traditional Chinese medicine in clinical diseases. Hui Zhi, et al. Front Immunol. 2024;15(NA). PMC11683013, F1
Pathway figure: VOSviewer analysis of key terms related to TCM and the cGAS-STING signaling pathway underscores their significance as prominent and actively explored research areas
